TGDG (cpd12812) in ModelSEED biochemistry

formula C23H36O20R2, charge 0, mass 634.0; SMILES *C(=O)OC[C@H](CO[C@@H]1O[C@H](CO[C@H]2O[C@H](CO[C@H]3O[C@H](CO)[C@H](O)[C@H](O)[C@H]3O)[C@H](O)[C@H](O)[C@H]2O)[C@H](O)[C@H](O)[C@H]1O)OC(*)=O

Synonyms: 1,2-Diacyl-3-O-(alpha-D-galactosyl(1->6)-O-alpha-D-galactosyl(1->6)-O-beta-D-galactosyl)-sn-glycerol; 1,2-Diacyl-3-O-(beta-D-galactosyl(1->6)-O-beta-D-galactosyl(1->6)-O- beta-D-galactosyl)-sn-glycerol; 3-[alpha-D-Galactosyl-(1->6)-alpha-D-galactosyl-(1->6)-beta-D-galactosyl]-1,2-diacyl-sn-glycerol; Gal-alpha1->6Gal-alpha1->6Galii-beta1->3acyl2Gro; Galalpha1->6Galalpha1->6Galiibeta1->3acyl2Gro; Trigalactosyl-diacylglycerol

KEGG C06036

Consumed in:
- UDP + H+ + TGDG <=> UDP-galactose + DGDG (rxn06849)
- UDP + H+ + TGDG <=> UDP-galactose + 2,3-Di-O-acyl-1-O-(6-O-alpha-D-galactosyl-beta-D-galactosyl)-D- glycerol (rxn39481)